# NUP160
Organism: Homo sapiens
Identifier: Q12769
Protein name: Nuclear pore complex protein Nup160

Regulation collected from pathway and interaction resources:
1. FOXP3 (Forkhead box protein P3) regulates transcription of NUP160 [HTRIdb; PMID 20554955]
2. Binding partners, no direction known: AHCTF1 [HINT, Lit-BM-17, SPIKE; PMID 17235358, 22955883, 24315095, 35679397, 24927568]; EXOSC1 [HPRD, SPIKE; PMID 15231747, 17145710]; NUP107 [HINT, SPIKE; PMID 11564755, 26496610, 35679397, 17145710]; NUP133 [HINT, SPIKE; PMID 11564755, 33961781, 17145710]

Intercellular roles and location: intracellular